STAC2 (SH3 and cysteine rich domain 2)
Signalling relations curated in SPIKE. Organism: Homo sapiens.

- Interacts with: ATXN1 (IP) [PMID 16713569]